Organism: Bos taurus
Type: enzyme
EC: 3.5.1.-, 2.8.2.8
General function: Involved in [heparan sulfate]-glucosamine N-sulfotransf
Specific function: Essential bifunctional enzyme that catalyzes both the N-deacetylation and the N-sulfation of glucosamine (GlcNAc) of the glycosaminoglycan in heparan sulfate. Modifies the GlcNAc-GlcA disaccharide repeating sugar backbone to make N-sulfated heparosan, a prerequisite substrate for later modifications in heparin biosynthesis. Plays a role in determining the extent and pattern of sulfation of heparan sulfate. Required for the exosomal release of SDCBP, CD63 and syndecan (By similarity).

Associated metabolites:
Adenosine 3',5'-diphosphate; Phosphoadenosine phosphosulfate

Pathways:
Glycan metabolism; Heparan sulfate biosynthesis.; Heparin biosynthesis

Protein: Bifunctional heparan sulfate N-deacetylase/N-sulfotransferase 2 (gene NDST2, UniProt O97583, BMDBP00377)